MNXR198472: reaction in the MetaNetX namespace

Reaction: H(+) (MNXM1) + L-homoserine (MNXM353) + dimethyl sulfide (MNXM444) = S-methyl-L-methionine (MNXM681265) + H2O (WATER)
Mass and charge balanced.
Compounds:
- H(+) (MNXM1; mnx:PROTON), H, charge 1, SMILES [H+]
- L-homoserine (MNXM353; chebi:57476), C4H9NO3, charge 0, SMILES [NH3+][C@@H](CCO)C(=O)[O-]
- dimethyl sulfide (MNXM444; chebi:17437), C2H6S, charge 0, SMILES CSC
- S-methyl-L-methionine (MNXM681265; chebi:58252), C6H14NO2S, charge 1, SMILES C[S+](C)CC[C@H]([NH3+])C(=O)[O-]
- H2O (WATER; mnx:WATER), H2O, charge 0, SMILES [H]O[H]

The same reaction in each source database:
- ModelSEED rxn48461: H2O + S-Methyl-L-methionine = H+ + L-Homoserine + Methyl sulfide
